ALDH18A1: pathway-derived functional interactions
Reactome functional interaction network. Organism: Homo sapiens.

- ALDH18A1 is functionally linked, without direction, to [same complex, shared input] LONP1.